FUT9, fucosyltransferase 9 (alpha (1,3) fucosyltransferase) (Macaca mulatta)

Lipid-related gene in the LIPID MAPS Proteome Database (LMP014120). Gene ID 708361. UniProt F7HQD6.

Map Location: chromosome:4
KEGG pathways: Glycosphingolipid biosynthesis - globo series; Glycosphingolipid biosynthesis - lacto and neolacto series; Metabolic pathways; Other types of O-glycan biosynthesis
GO function: alpha-(1->3)-fucosyltransferase activity (IEA)
GO process: protein glycosylation (IEA)
GO component: Golgi cisterna membrane (IEA); integral component of membrane (IEA)
Domains: Glycosyl transferase, family 10